Organism: Rattus norvegicus
Source: UbiBrowser, known E3 ligase substrates

Substrates (4):
- Cblb (Cbl proto-oncogene B): PMID 22199232
- Plcg1 (phospholipase C, gamma 1): PMID 22199232
- Sh3kbp1 (SH3 domain-containing kinase-binding protein 1): PMID 22199232
- Syk (spleen associated tyrosine kinase): PMID 22199232

E3 family: RING
E3 ubiquitin ligase: Cblb (Cbl proto-oncogene B)
